Pathway figure: Metabolic pathway essential for enhanced neuronal regeneration in O-GlcNAc transferase (ogt-1) animals
Paper: O-GlcNAc signaling increases neuron regeneration through one-carbon metabolism in Caenorhabditis elegans. Dilip Kumar Yadav, et al. eLife. 2024;13(NA). PMC10857789, F5
Possible Caenorhabditis elegans genes, matched automatically to the figure's text: ogt-1, gfat-2, gfat-1, pyk-1, sams-1, metr-1, pmt-1, set-1, mce-1, gss-1

Caption: A detailed schematic of the metabolic pathway essential for the enhanced regeneration in ogt-1 animals with the tested genes, metabolite supplementations, and pharmacological treatments indicated. As highlighted in green, ogt-1 mutations required metabolic pathways apart from glycolysis including one-carbon metabolism (OCM), the SPP, the transsulfuration pathway (TSP), and the vitamin B12 independent shunt pathway to support enhanced regeneration. Dispensable metabolic branches are shown in red. Different genetic manipulations (RNAi and mutants) in respective pathways are mentioned at respective places along with methionine and cystathionine metabolites supplementation. Details are mentioned in the main manuscript text
